complement C1s
Class: enzyme
Family: S1: Chymotrypsin
Genes: human C1S; mouse C1s2; rat C1s

Ligands:
Approved drug: sutimlimab (antibody, binding, selective; pKd 9.6; human)
Approved drug: sutimlimab (antibody, binding; pKd 9.4; human)
claseprubart (antibody, binding, selective; pKd 11.0; human)
compound 28 [PMID: 16460935] (inhibitor, inhibition; pKi 8.0; human; PMID 16460935)